24(S)-hydroxycholesterol
Type: metabolite

Targets:
1. Liver X receptor-α [NR1H3] (agonist; pEC50 5.4; human; PMID 9013544)
2. Liver X receptor-β [NR1H2] (agonist; pEC50 5.5; human; PMID 9013544)